Pathway: lipopolysaccharide biosynthesis
Organism: Salmonella dublin (strain CT_02021853)

Class: Bacterial outer membrane biogenesis

Member: Bifunctional polymyxin resistance protein ArnA, gene arnA (SeD_A2643), UniProt B5FNT9, EC 2.1.2.13, 1.1.1.305
  UDP-alpha-D-glucuronate + NAD(+) = UDP-beta-L-threo-pentopyranos-4-ulose + CO2 + NADH [RHEA:24702]
  UDP-4-amino-4-deoxy-beta-L-arabinose + (6R)-10-formyltetrahydrofolate = UDP-4-deoxy-4-formamido-beta-L-arabinose + (6S)-5,6,7,8-tetrahydrofolate + H(+) [RHEA:24706]
  Function: Bifunctional enzyme that catalyzes the oxidative decarboxylation of UDP-glucuronic acid (UDP-GlcUA) to UDP-4-keto-arabinose (UDP-Ara4O) and the addition of a formyl group to UDP-4-amino-4-deoxy-L-arabinose (UDP-L-Ara4N) to form UDP-L-4-formamido-arabinose (UDP-L-Ara4FN). The modified arabinose is attached to lipid A and is required for resistance to polymyxin and cationic antimicrobial peptides.
  Evidence for the pathway: by sequence model
Member: UDP-4-amino-4-deoxy-L-arabinose--oxoglutarate aminotransferase, gene arnB (SeD_A2641), UniProt B5FNT7, EC 2.6.1.87
  UDP-4-amino-4-deoxy-beta-L-arabinose + 2-oxoglutarate = UDP-beta-L-threo-pentopyranos-4-ulose + L-glutamate [RHEA:24710]
  Cofactors: pyridoxal 5'-phosphate
  Function: Catalyzes the conversion of UDP-4-keto-arabinose (UDP-Ara4O) to UDP-4-amino-4-deoxy-L-arabinose (UDP-L-Ara4N). The modified arabinose is attached to lipid A and is required for resistance to polymyxin and cationic antimicrobial peptides.
  Evidence for the pathway: by sequence model
Member: Undecaprenyl-phosphate 4-deoxy-4-formamido-L-arabinose transferase, gene arnC (SeD_A2642), UniProt B5FNT8, EC 2.4.2.53
  UDP-4-deoxy-4-formamido-beta-L-arabinose + di-trans,octa-cis-undecaprenyl phosphate = 4-deoxy-4-formamido-alpha-L-arabinopyranosyl di-trans,octa-cis-undecaprenyl phosphate + UDP [RHEA:27722]
  Location: Cell inner membrane; Multi-pass membrane protein
  Evidence for the pathway: by sequence model
Member: Probable 4-deoxy-4-formamido-L-arabinose-phosphoundecaprenol deformylase ArnD, gene arnD (SeD_A2644), UniProt B5FNU0, EC 3.5.1.n3
  4-deoxy-4-formamido-alpha-L-arabinopyranosyl di-trans,octa-cis-undecaprenyl phosphate + H2O = 4-amino-4-deoxy-alpha-L-arabinopyranosyl di-trans,octa-cis-undecaprenyl phosphate + formate [RHEA:27734]
  Evidence for the pathway: by sequence model
Member: Probable 4-amino-4-deoxy-L-arabinose-phosphoundecaprenol flippase subunit ArnE, gene arnE (SeD_A2646), UniProt B5FPE1
  Location: Cell inner membrane; Multi-pass membrane protein
  Function: Translocates 4-amino-4-deoxy-L-arabinose-phosphoundecaprenol (alpha-L-Ara4N-phosphoundecaprenol) from the cytoplasmic to the periplasmic side of the inner membrane.
  Evidence for the pathway: by sequence model
Member: Probable 4-amino-4-deoxy-L-arabinose-phosphoundecaprenol flippase subunit ArnF, gene arnF (SeD_A2647), UniProt B5FPE2
  Location: Cell inner membrane; Multi-pass membrane protein
  Function: Translocates 4-amino-4-deoxy-L-arabinose-phosphoundecaprenol (alpha-L-Ara4N-phosphoundecaprenol) from the cytoplasmic to the periplasmic side of the inner membrane.
  Evidence for the pathway: by sequence model
Member: 2-dehydro-3-deoxyphosphooctonate aldolase, gene kdsA (SeD_A1551), UniProt B5FU23, EC 2.5.1.55
  D-arabinose 5-phosphate + phosphoenolpyruvate + H2O = 3-deoxy-alpha-D-manno-2-octulosonate-8-phosphate + phosphate [RHEA:14053]
  Location: Cytoplasm
  Evidence for the pathway: by sequence model
Member: 3-deoxy-manno-octulosonate cytidylyltransferase, gene kdsB (SeD_A1053), UniProt B5FQ61, EC 2.7.7.38
  3-deoxy-alpha-D-manno-oct-2-ulosonate + CTP = CMP-3-deoxy-beta-D-manno-octulosonate + diphosphate [RHEA:23448]
  Location: Cytoplasm
  Function: Activates KDO (a required 8-carbon sugar) for incorporation into bacterial lipopolysaccharide in Gram-negative bacteria.
  Evidence for the pathway: by sequence model
